A KEGG ortholog group

Pathways:
- Apelin signaling pathway (map04371)
- Complement and coagulation cascades (map04610)
- Transcriptional misregulation in cancer (map05202)
- Prostate cancer (map05215)
- Fluid shear stress and atherosclerosis (map05418)

Functional classification:
- KEGG Orthology (KO) > Brite Hierarchies > Protein families: metabolism > Peptidases and inhibitors
- KEGG Orthology (KO) > Brite Hierarchies > Protein families: signaling and cellular processes > Glycosaminoglycan binding proteins
- Enzymes > 3. Hydrolases > 3.4  Acting on peptide bonds (peptidases) > 3.4.21  Serine endopeptidases > 3.4.21.68  t-plasminogen activator
- Peptidases and inhibitors > Serine peptidases > Family S1: chymotrypsin family
- Glycosaminoglycan binding proteins > Heparan sulfate / Heparin > Coagulation and fibrinolysis

Name of this ortholog: tissue plasminogen activator
KEGG ortholog K01343
Symbol: PLAT
EC: 3.4.21.68

Genes in model organisms:
- Homo sapiens (human): PLAT
- Mus musculus (house mouse): Plat
- Rattus norvegicus (rat): Plat
- Danio rerio (zebrafish): plat

References:
- Degen SJ et al. The human tissue plasminogen activator gene. J Biol Chem 261:6972-85 (1986) PMID:3009482
- Pennica D et al. Cloning and expression of human tissue-type plasminogen activator cDNA in E. coli. Nature 301:214-21 (1983) PMID:6337343
